Ecallantide (USAN/INN)
KEGG drug D03931
Also called: Ecallantide (genetical recombination) (JAN); Kalbitor (TN)

Properties
- Formula: C305H442N88O91S8
- Exact mass: 7049.0430
- Mol weight: 7053.85
- Type: Peptide
- Sequence: EAMHSFCAFK ADDGPCRAAH PRWFFNIFTR QCEEFIYGGC EGNQNRFESL EECKKMCTRD (Disulfide bridge: 7-57, 16-40, 32-53)

Efficacy
- Plasma kallikrein inhibitor

Diseases
- Hereditary angioedema

Targets
- KLKB1

Pathways of the targets
- Complement and coagulation cascades (hsa04610)

Networks
- Coagulation cascade (nt06514)

Classification
- Anatomical Therapeutic Chemical (ATC) classification > B BLOOD AND BLOOD FORMING ORGANS > B06 OTHER HEMATOLOGICAL AGENTS > B06A OTHER HEMATOLOGICAL AGENTS > B06AC Drugs used in hereditary angioedema > B06AC03 Ecallantide
- USP drug classification > Immunological Agents > Angioedema Agents > Kallikrein Inhibitors > Ecallantide
- Target-based classification of drugs > Peptidases and inhibitors > Serine peptidases > Chymotrypsin family > KLKB1
- New drug approvals in the USA [br08319.html] > New molecular entities and new therapeutic biological products
- New drug approvals in the USA, Europe and Japan [br08328.html] > Approval dates by FDA, EMA and PMDA

Comment
- Treatment of hereditary angioedema, Reduction of blood loss during cardiothoracic surgery [plasma kallikrein inhibitor]
- ATC code: B06AC03
- Product: D03931<US>

Cross-references
- CAS: 460738-38-9
- PubChem: 47205919
